Possible Homo sapiens genes, matched automatically to the figure's text: C1QB, C1S, C1QA, C1QC, C1R

Caption: Biosynthetic pathway for FDM A supported by FDM intermediates isolated from S. griseus wild-type and ΔfdmM, ΔfdmM1, and ΔfdmV mutant strains.
Paper: Characterization of FdmV as an Amide Synthetase for Fredericamycin A Biosynthesis in Streptomyces griseus ATCC 43944. Yihua Chen, et al. J Biol Chem. 2010 Dec 10;285(50):38853-38860. PMC2998092, FIGURE 2
Pathway figure: Biosynthetic pathway for FDM A supported by FDM intermediates isolated from S
